dTDP-L-epivancosamine
KEGG compound C12321
Also called: dTDP-beta-L-4-epi-vancosamine; dTDP-3-amino-2,3,6-trideoxy-3-methyl-beta-L-arabino-hexopyranose

Properties
  Formula: C17H29N3O13P2
  Exact mass: 545.1176
  Mol weight: 545.37

Reactions
  dTDP-L-4-oxovancosamine + NADPH + H+ <=> dTDP-L-epivancosamine + NADP+ (R06629)
  dTDP-L-epivancosamine + Desvancosaminyl-vancomycin <=> dTDP + Chloroorienticin B (R10595, EC 2.4.1.311)

Pathways
  Biosynthesis of vancomycin group antibiotics (map01055)
  Metabolic pathways (map01100)
  Biosynthesis of secondary metabolites (map01110)
  Biosynthesis of nucleotide sugars (map01250)

Classification
  Nucleotide sugars [br08020.html] > Monosaccharides vs nucleotides

Cross-references
  PubChem: 582711
  ChEBI: 76056
  J-GLOBAL: J1.464.415F
